tRNA synthesis in Saccharomyces cerevisiae S288C
Subsystem of OptFlux repository model iIN800, a genome-scale metabolic model of Saccharomyces cerevisiae S288C. It holds 37 reactions and 37 genes.

1. Uncharacterized seryl-tRNA synthetase, cytoplasmic
   L-serine_C3H7NO3 + tRNA(Ser) + ATP_C10H16N5O13P3 => AMP_C10H14N5O7P + L-seryl-tRNA(Ser) + diphosphate_H4O7P2  (cytosol)
   Genes: DIA1 [YMR316W]

2. Leucyl-tRNA synthetase, mitochondrial, EC 6.1.1.4
   tRNA(Leu) [mitochondria] + ATP_C10H16N5O13P3 [mitochondria] + L-leucine_C6H13NO2 [cytosol] => AMP_C10H14N5O7P [mitochondria] + L-leucyl-tRNA(Leu) [mitochondria] + diphosphate_H4O7P2 [cytosol]
   Genes: NAM2 [YLR382C]

3. Alanyl-tRNA synthetase, cytoplasmic, EC 6.1.1.7
   tRNA(Ala) + L-alanine_C3H7NO2 + ATP_C10H16N5O13P3 => AMP_C10H14N5O7P + L-alanyl-tRNA(Ala) + diphosphate_H4O7P2  (cytosol)
   Genes: ALA1 [YOR335C]

4. Putative prolyl-tRNA synthetase YHR020W, EC 6.1.1.15
   tRNA(Pro) + ATP_C10H16N5O13P3 + L-proline_C5H9NO2 => L-prolyl-tRNA(Pro) + AMP_C10H14N5O7P + diphosphate_H4O7P2  (cytosol)
   Genes: YHR020W

5. Asparaginyl-tRNA synthetase, cytoplasmic, EC 6.1.1.22
   transfer RNA + ATP_C10H16N5O13P3 + L-asparagine_C4H8N2O3 => AMP_C10H14N5O7P + L-asparaginyl-tRNA(Asn) + diphosphate_H4O7P2  (cytosol)
   Genes: DED81 [YHR019C]

6. Phenylalanyl-tRNA synthetase alpha chain, EC 6.1.1.20
   tRNA(Phe) [cytosol] + L-phenylalanine_C9H11NO2 [cytosol] + ATP_C10H16N5O13P3 [mitochondria] => AMP_C10H14N5O7P [cytosol] + L-phenylalanyl-tRNA(Phe) [cytosol] + diphosphate_H4O7P2 [cytosol]
   Genes: FRS2 [YFL022C]

7. Phenylalanyl-tRNA synthetase beta chain, EC 6.1.1.20
   tRNA(Phe) [cytosol] + L-phenylalanine_C9H11NO2 [cytosol] + ATP_C10H16N5O13P3 [mitochondria] => AMP_C10H14N5O7P [cytosol] + L-phenylalanyl-tRNA(Phe) [cytosol] + diphosphate_H4O7P2 [cytosol]
   Genes: FRS1 [YLR060W]

8. Threonyl-tRNA synthetase, cytoplasmic, EC 6.1.1.3
   L-threonine_C4H9NO3 + tRNA(Thr) + ATP_C10H16N5O13P3 => L-threonyl-tRNA(Thr) + AMP_C10H14N5O7P + diphosphate_H4O7P2  (cytosol)
   Genes: THS1 [YIL078W]

9. Aspartyl-tRNA synthetase, cytoplasmic, EC 6.1.1.12
   tRNA(Asp) + L-aspartate_C4H7NO4 + ATP_C10H16N5O13P3 => AMP_C10H14N5O7P + diphosphate_H4O7P2 + L-aspartyl-tRNA(Asp)  (cytosol)
   Genes: DPS1 [YLL018C]

10. Tryptophanyl-tRNA synthetase, cytoplasmic, EC 6.1.1.2
   L-tryptophan_C11H12N2O2 [mitochondria] + ATP_C10H16N5O13P3 [cytosol] + tRNA(Trp) [cytosol] => AMP_C10H14N5O7P [cytosol] + L-tryptophanyl-tRNA(Trp) [cytosol] + diphosphate_H4O7P2 [cytosol]
   Genes: WRS1 [YOL097C]

11. Glycyl-tRNA synthetase 1, EC 6.1.1.14
   glycine_C2H5NO2 + tRNA(Gly) + ATP_C10H16N5O13P3 => AMP_C10H14N5O7P + glycyl-tRNA(Gly) + diphosphate_H4O7P2  (cytosol)
   Genes: GRS1 [YBR121C]

12. Glycyl-tRNA synthetase 2, EC 6.1.1.14
   glycine_C2H5NO2 + tRNA(Gly) + ATP_C10H16N5O13P3 => AMP_C10H14N5O7P + glycyl-tRNA(Gly) + diphosphate_H4O7P2  (cytosol)
   Genes: GRS2 [YPR081C]

13. Arginyl-tRNA synthetase, cytoplasmic, EC 6.1.1.19
   tRNA(Arg) + ATP_C10H16N5O13P3 + L-arginine_C6H14N4O2 => AMP_C10H14N5O7P + L-arginyl-tRNA(Arg) + diphosphate_H4O7P2  (cytosol)
   Genes: YDR341C

14. Histidyl-tRNA synthetase, mitochondrial, EC 6.1.1.21
   tRNA(His) + ATP_C10H16N5O13P3 + L-histidine_C6H9N3O2 => L-histidyl-tRNA(His) + AMP_C10H14N5O7P + diphosphate_H4O7P2  (cytosol)
   Genes: HTS1 [YPR033C]

15. Leucyl-tRNA synthetase, cytoplasmic, EC 6.1.1.4
   tRNA(Leu) + ATP_C10H16N5O13P3 + L-leucine_C6H13NO2 => AMP_C10H14N5O7P + L-leucyl-tRNA(Leu) + diphosphate_H4O7P2  (cytosol)
   Genes: CDC60 [YPL160W]

16. Isoleucyl-tRNA synthetase, mitochondrial, EC 6.1.1.5
   L-isoleucine_C6H13NO2 [cytosol] + tRNA(Ile) [mitochondria] + ATP_C10H16N5O13P3 [mitochondria] => AMP_C10H14N5O7P [mitochondria] + L-isoleucyl-tRNA(Ile) [mitochondria] + diphosphate_H4O7P2 [mitochondria]
   Genes: ISM1 [YPL040C]

17. Tyrosyl-tRNA synthetase, cytoplasmic, EC 6.1.1.1
   ATP_C10H16N5O13P3 + tRNA(Tyr) + L-tyrosine_C9H11NO3 => AMP_C10H14N5O7P + L-tyrosyl-tRNA(Tyr) + diphosphate_H4O7P2  (cytosol)
   Genes: TYS1 [YGR185C]

18. Glutamyl-tRNA synthetase, cytoplasmic, EC 6.1.1.17
   ATP_C10H16N5O13P3 + L-glutamate_C5H9NO4 => AMP_C10H14N5O7P + L-glutamyl-tRNA(Glu) + diphosphate_H4O7P2  (cytosol)
   Genes: GUS1 [YGL245W]

19. Asparaginyl-tRNA synthetase, mitochondrial, EC 6.1.1.22
   transfer RNA [mitochondria] + ATP_C10H16N5O13P3 [mitochondria] + L-asparagine_C4H8N2O3 [cytosol] => AMP_C10H14N5O7P [mitochondria] + L-asparaginyl-tRNA(Asn) [mitochondria] + diphosphate_H4O7P2 [mitochondria]
   Genes: SLM5 [YCR024C]

20. Glutaminyl-tRNA synthetase, EC 6.1.1.18
   ATP_C10H16N5O13P3 + L-glutamine_C5H10N2O3 => AMP_C10H14N5O7P + L-glutaminyl-tRNA(Gln) + diphosphate_H4O7P2  (cytosol)
   Genes: GLN4 [YOR168W]

21. Threonyl-tRNA synthetase, mitochondrial, EC 6.1.1.3
   L-threonine_C4H9NO3 [mitochondria] + tRNA(Thr) [mitochondria] + ATP_C10H16N5O13P3 [mitochondria] => L-threonyl-tRNA(Thr) [mitochondria] + AMP_C10H14N5O7P [mitochondria] + diphosphate_H4O7P2 [cytosol]
   Genes: MST1 [YKL194C]

22. Methionyl-tRNA synthetase, cytoplasmic, EC 6.1.1.10
   L-methionine_C5H11NO2S + ATP_C10H16N5O13P3 + tRNA(Met) => AMP_C10H14N5O7P + L-methionyl-tRNA(Met) + diphosphate_H4O7P2  (cytosol)
   Genes: MES1 [YGR264C]

23. Valyl-tRNA synthetase, mitochondrial, EC 6.1.1.9
   L-valine_C5H11NO2 + ATP_C10H16N5O13P3 + tRNA(Val) => L-valyl-tRNA(Val) + AMP_C10H14N5O7P + diphosphate_H4O7P2  (cytosol)
   Genes: VAS1 [YGR094W]

24. Arginyl-tRNA synthetase, mitochondrial, EC 6.1.1.19
   tRNA(Arg) + ATP_C10H16N5O13P3 + L-arginine_C6H14N4O2 => AMP_C10H14N5O7P + L-arginyl-tRNA(Arg) + diphosphate_H4O7P2  (cytosol)
   Genes: MSR1 [YHR091C]

25. Tyrosyl-tRNA synthetase, mitochondrial, EC 6.1.1.1
   ATP_C10H16N5O13P3 [mitochondria] + tRNA(Tyr) [mitochondria] + L-tyrosine_C9H11NO3 [cytosol] => AMP_C10H14N5O7P [mitochondria] + L-tyrosyl-tRNA(Tyr) [mitochondria] + diphosphate_H4O7P2 [mitochondria]
   Genes: MSY1 [YPL097W]

26. Tryptophanyl-tRNA synthetase, mitochondrial, EC 6.1.1.2
   transfer RNA + L-tryptophan_C11H12N2O2 + ATP_C10H16N5O13P3 => AMP_C10H14N5O7P + L-tryptophanyl-tRNA(Trp) + diphosphate_H4O7P2  (mitochondria)
   Genes: MSW1 [YDR268W]

27. Lysyl-tRNA synthetase, cytoplasmic, EC 6.1.1.6
   L-lysine_C6H14N2O2 + ATP_C10H16N5O13P3 + tRNA(Lys) => L-lysyl-tRNA(Lys) + AMP_C10H14N5O7P + diphosphate_H4O7P2  (cytosol)
   Genes: KRS1 [YDR037W]

28. Methionyl-tRNA synthetase, mitochondrial, EC 6.1.1.10
   L-methionine_C5H11NO2S [cytosol] + ATP_C10H16N5O13P3 [mitochondria] + tRNA(Met) [mitochondria] => AMP_C10H14N5O7P [mitochondria] + L-methionyl-tRNA(Met) [mitochondria] + diphosphate_H4O7P2 [cytosol]
   Genes: MSM1 [YGR171C]

29. Methionyl-tRNA formyltransferase, mitochondrial, EC 2.1.2.9
   L-methionyl-tRNA(Met) + 10-formyltetrahydrofolate_C20H23N7O7 => N-formylmethionyl-tRNA(fMet) + tetrahydrofolate_C19H23N7O6  (mitochondria)
   Genes: FMT1 [YBL013W]

30. Seryl-tRNA synthetase, cytoplasmic, EC 6.1.1.11
   L-serine_C3H7NO3 + tRNA(Ser) + ATP_C10H16N5O13P3 => AMP_C10H14N5O7P + L-seryl-tRNA(Ser) + diphosphate_H4O7P2  (cytosol)
   Genes: SES1 [YDR023W]

31. Lysyl-tRNA synthetase, mitochondrial, EC 6.1.1.6
   L-lysine_C6H14N2O2 + ATP_C10H16N5O13P3 + tRNA(Lys) => AMP_C10H14N5O7P + L-lysyl-tRNA(Lys) + diphosphate_H4O7P2  (mitochondria)
   Genes: MSK1 [YNL073W]

32. Cysteinyl-tRNA synthetase, EC 6.1.1.16
   tRNA(Cys) + L-cysteine_C3H7NO2S + ATP_C10H16N5O13P3 => L-cysteinyl-tRNA(Cys) + AMP_C10H14N5O7P + diphosphate_H4O7P2  (cytosol)
   Genes: CRS1 [YNL247W]

33. Aspartyl-tRNA synthetase, mitochondrial, EC 6.1.1.12
   tRNA(Asp) + ATP_C10H16N5O13P3 + L-aspartate_C4H7NO4 => AMP_C10H14N5O7P + L-aspartyl-tRNA(Asp) + diphosphate_H4O7P2  (mitochondria)
   Genes: MSD1 [YPL104W]

34. Glutamyl-tRNA synthetase, mitochondrial, EC 6.1.1.17
   glutamate_C5H9NO4 + ATP_C10H16N5O13P3 => AMP_C10H14N5O7P + L-glutamyl-tRNA(Glu) + diphosphate_H4O7P2  (mitochondria)
   Genes: MSE1 [YOL033W]

35. Probable prolyl-tRNA synthetase, mitochondrial, EC 6.1.1.15
   L-proline_C5H9NO2 [mitochondria] + tRNA(Pro) [mitochondria] + ATP_C10H16N5O13P3 [cytosol] => AMP_C10H14N5O7P [cytosol] + L-prolyl-tRNA(Pro) [mitochondria] + diphosphate_H4O7P2 [cytosol]
   Genes: AIM10 [YER087W]

36. Phenylalanyl-tRNA synthetase, mitochondrial, EC 6.1.1.20
   tRNA(Phe) [mitochondria] + L-phenylalanine_C9H11NO2 [cytosol] + ATP_C10H16N5O13P3 [mitochondria] => AMP_C10H14N5O7P [mitochondria] + L-phenylalanyl-tRNA(Phe) [mitochondria] + diphosphate_H4O7P2 [mitochondria]
   Genes: MSF1 [YPR047W]

37. Isoleucyl-tRNA synthetase, cytoplasmic, EC 6.1.1.5
   tRNA(Ile) + L-isoleucine_C6H13NO2 + ATP_C10H16N5O13P3 => AMP_C10H14N5O7P + L-isoleucyl-tRNA(Ile) + diphosphate_H4O7P2  (cytosol)
   Genes: ILS1 [YBL076C]